MNXR190577: ADP:ATP adenylyltransferase

Reaction: P(1),P(4)-bis(5'-adenosyl) tetraphosphate (MNXM1103833) + phosphate (MNXM9) = H(+) (MNXM1) + ATP (MNXM3) + ADP (MNXM40333)
Mass and charge balanced.
Compounds:
- P(1),P(4)-bis(5'-adenosyl) tetraphosphate (MNXM1103833; chebi:58141), C20H24N10O19P4, charge -4, SMILES NC1=NC=NC2=C1N=CN2[C@@H]1O[C@H](COP(=O)([O-])OP(=O)([O-])OP(=O)([O-])OP(=O)([O-])OC[C@H]2O[C@@H](N3C=NC4=C3N=CN=C4N)[C@H](O)[C@@H]2O)[C@@H](O)[C@H]1O
- phosphate (MNXM9; chebi:43474), HO4P, charge -2, SMILES [H]OP(=O)([O-])[O-]
- H(+) (MNXM1; mnx:PROTON), H, charge 1, SMILES [H+]
- ATP (MNXM3; chebi:30616), C10H12N5O13P3, charge -4, SMILES NC1=NC=NC2=C1N=CN2[C@@H]1O[C@H](COP(=O)([O-])OP(=O)([O-])OP(=O)([O-])[O-])[C@@H](O)[C@H]1O
- ADP (MNXM40333; chebi:456216), C10H12N5O10P2, charge -3, SMILES NC1=NC=NC2=C1N=CN2[C@@H]1O[C@H](COP(=O)([O-])OP(=O)([O-])[O-])[C@@H](O)[C@H]1O
EC numbers: 2.7.7.53 (ATP adenylyltransferase)

The same reaction in each source database:
- BiGG ADATT (ADP:ATP adenylyltransferase): Phosphate + P1,P4-Bis(5'-adenosyl) tetraphosphate = ADP C10H12N5O10P2 + ATP C10H12N5O13P3 + H+
- BiGG ATPATF1 (ATP adenylyltransferase): P1,P4-Bis(5'-adenosyl) tetraphosphate + Phosphate = ADP C10H12N5O10P2 + ATP C10H12N5O13P3 + H+
- KEGG R00126 (ADP:ATP adenylyltransferase): ADP + ATP <=> Orthophosphate + P1,P4-Bis(5'-adenosyl)tetraphosphate
- MetaCyc ATP-ADENYLYLTRANSFERASE-RXN: H+ + ATP + ADP = phosphate + P1,P4-bis(5'-adenosyl) tetraphosphate
- Rhea 16577: ADP + ATP + H(+) = P(1),P(4)-bis(5'-adenosyl) tetraphosphate + phosphate
- SABIO-RK 248: ATP + ADP = Phosphate + P1,P4-Bis(5'-adenosyl) tetraphosphate
- ModelSEED rxn00096 (ADP:ATP adenylyltransferase; ATP adenylyltransferase; R00126; adenine triphosphate adenylyltransferase; bis(5'-nucleosyl)-tetraphosphate phosphorylase (NDP-forming); diadenosine 5',5'''-P1,P4-tetraphosphate alphabeta-phosphorylase (ADP-forming); diadenosinetetraphosphate alphabeta-phosphorylase; dinucleoside oligophosphate alphabeta-phosphorylase): ATP + ADP = Phosphate + H+ + AppppA
- ModelSEED rxn35428 (ADP:ATP adenylyltransferase; ATP adenylyltransferase; R_ADATT; adenine triphosphate adenylyltransferase; bis(5'-nucleosyl)-tetraphosphate phosphorylase (NDP-forming); diadenosine 5',5'''-P1,P4-tetraphosphate alphabeta-phosphorylase (ADP-forming); diadenosinetetraphosphate alphabeta-phosphorylase; dinucleoside oligophosphate alphabeta-phosphorylase): ATP + ADP = Phosphate + H+ + AppppA
